DeoR regulon
Erwinia carotovora subsp. atroseptica SCRI1043, RegPrecise 3

Biological process: Deoxyribonucleoside utilization
Regulator family: DeoR
Regulator locus tag: ECA2685
Regulog: DeoR - Enterobacteriales
Regulator type: Transcription factor
Regulation mode: repressor
Size: 7 genes in 3 operons
Method: comparative genomics reconstruction; positions are relative to the first gene's start codon

Regulated operons:
- deoC2-deoR. Sites: TGTTATTAAAATAACA at -109 (score 5.5); TGTTATTTTTGTGACA at -79 (score 4.3). Genes: deoC2 (ECA2684): deoxyribose-phosphate aldolase; deoR (ECA2685): transcriptional repressor for deoxyribose operon.
- tsx. Site: TGTGATTAAAATCACA at -169 (score 4.7). Genes: tsx (ECA3796): nucleoside-specific channel-forming protein.
- deoC-deoA-deoB-deoD. Site: TGTTGAAATAATCACA at -185 (score 5.4). Genes: deoC (ECA0727): deoxyribose-phosphate aldolase; deoA (ECA0728): thymidine phosphorylase; deoB (ECA0729): phosphopentomutase; deoD (ECA0730): purine-nucleoside phosphorylase.
